Reaction: ADP + Phosphate + 2-Methylpropanoyl-CoA <-> ATP + Coenzyme A + Isobutanoate (SABIO-RK)
MetaNetX Reaction: MNXR172233

Pyrococcus furiosus: acetate---CoA ligase (ADP-forming) (EC 6.2.1.13).
  - Phosphate + 2-Methylpropanoyl-CoA + ADP => ATP + Isobutanoate + Coenzyme A; rate law Michaelis-Menten; pH 8.4, 80 °C; kcat 121 s^-1, Km(2-Methylpropanoyl-CoA) 2.9e-05 M, concentration(Phosphate) 0.01 M, concentration(2-Methylpropanoyl-CoA) 1e-05 to 0.0002 M, concentration(ADP) 0.002 M, kcat/Km(2-Methylpropanoyl-CoA) 4.17e+06 M^-1 s^-1
  - Isobutanoate + Coenzyme A + ATP => Phosphate + ADP + 2-Methylpropanoyl-CoA; pH 8.4, 80 °C; concentration(Isobutanoate) 0.0001 to 0.01 M, kcat 55 s^-1, kcat/Km(Isobutanoate) 1.2e+05 M^-1 s^-1, concentration(ATP) 0.003 M, concentration(Coenzyme A) 0.0005 M, Km(Isobutanoate) 0.000457 M
  - 2-Methylpropanoyl-CoA + Phosphate + ADP => Isobutanoate + Coenzyme A + ATP; rate law Michaelis-Menten; pH 8.4, 80 °C; concentration(2-Methylpropanoyl-CoA) 1e-06 to 0.0002 M, kcat/Km(2-Methylpropanoyl-CoA) 6.7e+05 M^-1 s^-1, concentration(Phosphate) 0.01 M, Km(2-Methylpropanoyl-CoA) 1.2e-05 M, concentration(ADP) 0.002 M, kcat 8 s^-1
  - Coenzyme A + ATP + Isobutanoate => ADP + 2-Methylpropanoyl-CoA + Phosphate; pH 8.4, 80 °C; kcat/Km(Isobutanoate) 4000 M^-1 s^-1, concentration(ATP) 0.002 M, concentration(Coenzyme A) 0.0005 M, concentration(Isobutanoate) 0.0001 to 0.01 M, Km(Isobutanoate) 0.0058 M, kcat 22 s^-1